ATP5F1E (Homo sapiens): relations recorded in HumanCyc
These relations were computed from reaction records, so a cited paper may support only one of the underlying steps.

ATP5F1E catalyses a step that follows the step catalysed by AK1 [PMID 12110673]; AK2 [PMID 195572, 8843353, 9434148, 11485571, 11959398, 12110673 and 1 more]; AK3 [PMID 11485571, 11959398, 12110673, 15528193]; AK4 [PMID 12110673]; AK5 [PMID 10215863, 12110673]; AK7 [PMID 12110673]; AK8 [PMID 12110673]; DNM1 [PMID 12110673]; DNM1L [PMID 12110673]; DNM2 [PMID 12110673]; DNM3 [PMID 12110673]; GUK1 [PMID 8663313, 12110673]; LHPP [PMID 12110673]; LSG1 [PMID 12110673]; MTG1 [PMID 12110673]; NADK [PMID 11594753, 12110673]; NAXD [PMID 12110673, 21994945]; NME1 [PMID 9924799, 12110673]; NME2 [PMID 9924799, 12110673]; NME2P1 [PMID 12110673]; NME3 [PMID 12110673]; NME4 [PMID 9098850, 9099850, 11959398, 12110673, 15528193]; NME5 [PMID 12110673]; NME6 [PMID 12110673]; NME7 [PMID 12110673].
ATP5F1E catalyses a step that follows the step catalysed by NOCT [PMID 12110673, 31147539]; NTPCR [PMID 12110673, 17291528]; PPA1 [PMID 12110673]; PPA2 [PMID 12110673]; PRUNE1 [PMID 12110673].
ATP5F1E catalyses a step that precedes the step catalysed by ADCY1 [PMID 12110673]; ADCY10 [PMID 12110673]; ADCY2 [PMID 12110673]; ADCY3 [PMID 12110673]; ADCY4 [PMID 12110673]; ADCY5 [PMID 12110673]; ADCY6 [PMID 12110673]; ADCY7 [PMID 12110673]; ADCY8 [PMID 12110673]; ADCY9 [PMID 12110673]; CGAS [PMID 12110673, 30007416]; ENTPD1 [PMID 8529670, 8955160, 12110673]; ENTPD3 [PMID 12110673]; ENTPD8 [PMID 12110673]; NADK [PMID 11594753, 12110673]; NME1 [PMID 9924799, 12110673]; NME2 [PMID 9924799, 12110673]; NME2P1 [PMID 12110673]; NME3 [PMID 12110673]; NME4 [PMID 9098850, 9099850, 11959398, 12110673, 15528193]; NME5 [PMID 12110673]; NME6 [PMID 12110673]; NME7 [PMID 12110673]; OAS1 [PMID 3753689, 12110673]; OAS2 [PMID 3350819, 12110673].
ATP5F1E catalyses a step that precedes the step catalysed by OAS3 [PMID 3350819, 9880533, 12110673].